# The Two TMS DUF412 (DUF412) Family (TC 9.B.429)

Transporter Classification Database family. Class 9: Incompletely Characterized Transport Systems; subclass 9.B: Putative transport proteins. 4 transport systems.

9.B.429.1.1  DUF412 domain-containing protein of 140 aas amd 2 TM
  Example: DUF412 protein of Tolumonas auensis
  Protein: WP_012729106.1 - DUF412 domain-containing protein - Tolumonas auensis - 1 TMS

9.B.429.1.2  DUF412 family protein of 152 aas and 2 TMSs.
  Example: DUF412 domain protein of Anaerobiospirillum thomasii
  Protein: WP_113744151 - WP_113744151.1 DUF412 family protein - Anaerobiospirillum thomasii - 3 TMS

9.B.429.1.3  DUF412 family protein of 137 aas and 2 TM
  Example: DUF412 domain protein of Succinivibrionaceae bacterium
  Protein: MBQ8708050.1 - DUF412 family protein - Succinivibrionaceae bacterium - 2 TMS

9.B.429.1.4  DUF412 protein of 143 aas and 2 TMSs
  Example: DUF412 protein of Gallaecimonas pentaromativorans
  Protein: WP_050659402.1 - DUF412 family protein - Gallaecimonas pentaromativorans - 2 TMS